Pathway figure: Neuroinflammatory and oxidative stress pathways in PD pathogenesis
Paper: Neuroinflammation, Oxidative Stress and the Pathogenesis of Parkinson's Disease. R. Lee Mosley, et al. Clin Neurosci Res. ;6(5):261-281. PMC1831679, F2
Automatic matches of the figure's words to Homo sapiens gene names (unchecked): PTGS2, NOS2, ISYNA1, ATP8A2, DECR1, IL1B, NFKB1

Caption: Neuroinflammatory and oxidative stress pathways in PD pathogenesis. Free radicals can arise several diverse ways, such as glial cell activation, mitochondrial dysfunction and protein aggregation. Microglial derived NO and superoxide species react in extracellular spaces to form peroxynitrite. Peroxynitrite readily crosses cell membranes where it contributes to lipid peroxidation, DNA damage and nitrotyrosine formation in α-synuclein and other cellular proteins. Damaged proteins are targeted to cellular proteosomes for degradation via the ubiquitination pathway. Excess NO produced by activated microglia can lead to S-nitrosylation of cellular proteins, including parkin. Such modifications may diminish E3 ubiquitin ligase activity necessary for efficient protein turnover by proteosomes. Excessive protein damage caused by oxidants and disruptions in the ubiquitin pathways may overload or inhibit protein degradation quality control measures leading to the accumulation of damaged proteins in cells. When reactive species exceed anti-oxidant defenses, oxidative stress is generated; destroying molecular structures, such as proteins, lipids and DNA, causing irreversible and detrimental damage, neuronal cell injury and death. Adapted from Gao et al. [].
